BST2: pathway-derived functional interactions
Reactome functional interaction network. Organism: Homo sapiens.

BST2 is acted on by [expression control] STAT1, STAT2.